Identification of a Novel miR-122-5p/CDC25A Axis and Potential Therapeutic Targets for Chronic Myeloid Leukemia
Identification of a Novel miR-122-5p/CDC25A Axis and Potential Therapeutic Targets for Chronic Myeloid Leukemia. Serap Ozer Yaman, et al. Int J Mol Sci. 2025 Dec;26(23). PMC12692635, F5

(A–C). shows pathway networks, including the most significant pathways for each comparison—high, medium (mid) and low CDC25A expression level tertiles for peripheral blood datasets

Possible Homo sapiens genes, matched automatically to the figure's text: NOTCH4, MYD88, DAP, CSF3, CD28, TNF, ATR, BRCA2, EML4, NUDC, BCR, IRAK4, EIF2AK4, AN, ENG
